Text mining of the figure suggests these Homo sapiens genes: ATM, CDK2, CDK1, CDC25A, ETAA1, TOPBP1, ATR, WEE1, CDC25B, CDC25C, SSB, PARP1, DDB2, DDB1, XPA, XRCC1, PALB2, RAD51, BRCA1, POLQ, BRCA2, SMARCAL1

Caption: Multiple roles of two cell cycle checkpoint pathways (ATM/CHK2/TP53 and ATR/CHK1/WEE1) and PARP1 in the DNA damage response (DDR) and replication stress (RS) response. a ATM is stimulated by a few activators or via autophosphorylation through a feedback loop. ATM activates CHK2, which subsequently phosphorylates TP53 and CDC25A, leading to inhibition of CDK2/cyclin E and CDK1/cyclin B and impairment of G1/S phase transition. b Major trigger for ATR is stalled replication fork or resected DSB. The activation of ATR requires RPA-coated ssDNA, ETAA1, and TopBP1. Then, ATR mediates CHK1 phosphorylation, suppressing CDC25A and CDC25B and stimulating WEE1 activity. Alternatively, WEE1 inhibits CDC25C by phosphorylating CDC25C. The inactivation of the CDC family causes CDK2 and CDK1 incompetence, resulting in G2/M phase arrest. c PARP 1 senses single-strand DNA breaks and catalyzes other prominent members and itself through PARPylation, participating in BER, SSBR, and NER. Finally, poly(ADP-ribose) glycohydrolase (PARG) and PARylation itself release PARP1 from SSB sites. Similarly, PARP1 senses DSBs and recruits ATM, MRE11 and BRCA proteins to repair DNA strands via HR or facilitates MMEJ repair pathway activation in the absence of BRCA. d PARP1 plays key roles in fork reversal, fork protection and fork restart during the repair of stalled replication forks. PARP1 Poly(ADP-ribose) polymerase 1; DDR DNA damage response; RS Replication stress; BER Base excision repair; SSBR Single-strand break repair; NER Nucleotide excision repair; PARG Poly (ADP-ribose) glycohydrolase; SSBs Single-strand breaks; DSBs DNA double-strand breaks; ATM Ataxia–telangiectasia mutant; MRE11 Meiotic recombination 11 homolog 1; BRCA Breast cancer susceptibility gene; HR Homologous recombination; MMEJ Microhomology-mediated end joining
Paper: The synthetic lethality of targeting cell cycle checkpoints and PARPs in cancer treatment. Shuangying Li, et al. J Hematol Oncol. 2022;15:147. PMC9578258, F2
Pathway figure: Synthetic lethality of targeting cell cycle checkpoints and PARPs in cancer treatment
